A KEGG ortholog group

[Pathways]
* NF-kappa B signaling pathway (map04064)

[Diseases]
* Hypohidrotic ectodermal dysplasia (H00651)

Name of this ortholog: ectodysplasin-A receptor-associated adapter protein
KEGG ortholog K23324
Symbol: EDARADD

[Genes in model organisms]
* Homo sapiens (human): EDARADD
* Mus musculus (house mouse): Edaradd
* Rattus norvegicus (rat): Edaradd
* Danio rerio (zebrafish): edaradd

[References]
* Yan M et al. Identification of a novel death domain-containing adaptor molecule for ectodysplasin-A receptor that is mutated in crinkled mice. Curr Biol 12:409-13 (2002) doi:10.1016/S0960-9822(02)00687-5
